Equation: 3-hydroxyaminophenol = aminohydroquinone
Left side:
- 3-hydroxyaminophenol [3-(hydroxyamino)phenol]: CHEBI:50446; formula C6H7NO2, charge 0; SMILES ONc1cccc(O)c1
Right side:
- aminohydroquinone: CHEBI:13769; formula C6H7NO2, charge 0; SMILES Nc1cc(O)ccc1O
Reaction SMILES (left to right): ONC1=CC=CC(O)=C1>>NC1=CC(O)=CC=C1O
Status: approved, chemically balanced.

Enzymes curated in Swiss-Prot (1 proteins, 1 organisms):
- Cupriavidus pinatubonensis (strain JMP 134 / LMG 1197) (Cupriavidus necator (strain JMP 134)): Reut_A2057 (Q46ZL2; experimental; PMID:10049374)

Literature: PMID:10049374

Enzyme classification: EC 5.4.4.3, 3-(hydroxyamino)phenol mutase
Gene Ontology function: GO:0034022 3-(hydroxyamino)phenol mutase activity
Cross-references: MetaCyc 5.4.4.3-RXN; KEGG R06988
Rhea entry RHEA:20577.
